microRNA: hsa-miR-940
Species: Homo sapiens
Database: miRTarBase
Content: experimentally tested microRNA to target interactions; genes are those of the organism named

Repressed targets with strong evidence (5):
- ARTN (artemin): Luciferase reporter assay, Western blotting, qRT-PCR, RNA pull down assay (site GCUCUUCCUGCCUG); PMID 36862282
- CD274 (CD274 molecule): Luciferase reporter assay, qRT-PCR; PMID 24577056
- DUSP1 (dual specificity phosphatase 1): qRT-PCR, Microarray, Western blot; PMID 24675421
- KDM7A-DT (KDM7A divergent transcript): Luciferase reporter assay, qRT-PCR, RNA pull down assay (site CCAAGUCCUGCCU); PMID 36862282
- ZNF24 (zinc finger protein 24): Immunohistochemistry, Immunoprecipitaion, Luciferase reporter assay, qRT-PCR, Western blot (site 5'AGAAAUGGUGUCAUACCUGCCUA3', 5'AGAAAUGGUGUCAUAAAGCGAGA3'); PMID 26317898

Weak evidence from CLASH, PMID 23622248 (48):
RPAIN FAN1 ZNF77 RRP1B KSR2 SHMT2 PGAP6 GLYCTK PSMG1 WASF2 HSPA1B TPM4 RAPGEF6 KMT2C IL17RC TUBA1C TUB RPL7A FZD7 VPS37B PYCR1 PIEZO1 EPHA2 STK40 ILF2
PSMD11 ANP32A HNRNPR RPS2 UNC45A FOXC1 BRD2 CTBP1 TBC1D9B STEAP2 UACA PIM3 NDUFS2 KHSRP IPO4 TNFRSF10B H2AC8 KIAA1671 PPP1CC SYMPK LRP6 H2AC18 PEDS1-UBE2V1

Weak evidence from HITS-CLIP, PMID 19536157 (11):
- NLRC5 (NLR family CARD domain containing 5)
- IREB2 (iron responsive element binding protein 2)
- DLEU1 (deleted in lymphocytic leukemia 1)
- CFAP77 (cilia and flagella associated protein 77)
- ZNF555 (zinc finger protein 555)
- KLF13 (KLF transcription factor 13)
- PKNOX1 (PBX/knotted 1 homeobox 1)
- FZR1 (fizzy and cell division cycle 20 related 1)
- YWHAZ (tyrosine 3-monooxygenase/tryptophan 5-monooxygenase activation protein zeta)
- PTK2B (protein tyrosine kinase 2 beta)
- RPP14 (ribonuclease P/MRP subunit p14)

Weak evidence from HITS-CLIP, PMID 21572407 (1):
COL13A1

Weak evidence from HITS-CLIP, PMID 22927820 (2):
- EIF2AK2 (eukaryotic translation initiation factor 2 alpha kinase 2)
- SYT15 (synaptotagmin 15)

Weak evidence from HITS-CLIP, PMID 23313552 (107):
- CACNG8 (calcium voltage-gated channel auxiliary subunit gamma 8)
- SPAST (spastin)
- CYB561 (cytochrome b561)
- TPM3 (tropomyosin 3)
- GABPB1 (GA binding protein transcription factor subunit beta 1)
- MLEC (malectin)
- PLCXD1 (phosphatidylinositol specific phospholipase C X domain containing 1)
- WSB1 (WD repeat and SOCS box containing 1)
- CYCS (cytochrome c, somatic)
- CPE (carboxypeptidase E)
- PACS2 (phosphofurin acidic cluster sorting protein 2)
- EIF3L (eukaryotic translation initiation factor 3 subunit L)
- SPINDOC (spindlin interactor and repressor of chromatin binding)
- SNRPD3 (small nuclear ribonucleoprotein D3 polypeptide)
- ZC3H4 (zinc finger CCCH-type containing 4)
- RGS9BP (regulator of G protein signaling 9 binding protein)
- TANGO2 (transport and golgi organization 2 homolog)
- PSMC4 (proteasome 26S subunit, ATPase 4)
- PIGR (polymeric immunoglobulin receptor)
- PDP2 (pyruvate dehydrogenase phosphatase catalytic subunit 2)
- SIRAL2 (SIR2 antiphage like 2)
- PARP2 (poly(ADP-ribose) polymerase 2)
- MSANTD4 (Myb/SANT DNA binding domain containing 4 with coiled-coils)
- ARL10 (ARF like GTPase 10)
- C6orf141 (chromosome 6 open reading frame 141)
- PURB (purine rich element binding protein B)
- MRPS30 (mitochondrial ribosomal protein S30)
- RHOG (ras homolog family member G)
- TMCO1 (transmembrane and coiled-coil domains 1)
- MRNIP (MRN complex interacting protein)
- TMED4 (transmembrane p24 trafficking protein 4)
- NPR1 (natriuretic peptide receptor 1)
- CAMLG (calcium modulating ligand)
- MYH9 (myosin heavy chain 9)
- MOB3A (MOB kinase activator 3A)
- DHODH (dihydroorotate dehydrogenase (quinone))
- RNF115 (ring finger protein 115)
- MICOS10 (mitochondrial contact site and cristae organizing system subunit 10)
- BPNT1 (3'(2'), 5'-bisphosphate nucleotidase 1)
- ZNF99 (zinc finger protein 99)
- CENPM (centromere protein M)
- ZNF566 (zinc finger protein 566)
- MXRA7 (matrix remodeling associated 7)
- SCNM1 (sodium channel modifier 1)
- RNASEH2B (ribonuclease H2 subunit B)
- ZNF562 (zinc finger protein 562)
- GSTCD (glutathione S-transferase C-terminal domain containing)
- SLC24A4 (solute carrier family 24 member 4)
- FYTTD1 (forty-two-three domain containing 1)
- PAK1IP1 (PAK1 interacting protein 1)
- ACOT2 (acyl-CoA thioesterase 2)
- CDC73 (cell division cycle 73)
- AP1S3 (adaptor related protein complex 1 subunit sigma 3)
- CCDC120 (coiled-coil domain containing 120)
- SINHCAF (SIN3-HDAC complex associated factor)
- SLC60A1 (solute carrier family 60 member 1)
- BCL2L15 (BCL2 like 15)
- SIKE1 (suppressor of IKBKE 1)
- GPKOW (G-patch domain and KOW motifs)
- NDUFS5 (NADH:ubiquinone oxidoreductase subunit S5)
- PLA2G4A (phospholipase A2 group IVA)
- SLC36A2 (solute carrier family 36 member 2)
- XPO6 (exportin 6)
- C1orf174 (chromosome 1 open reading frame 174)
- APOL6 (apolipoprotein L6)
- TTC21B (tetratricopeptide repeat domain 21B)
- UMPS (uridine monophosphate synthetase)
- AGTRAP (angiotensin II receptor associated protein)
- NOTO (notochord homeobox)
- PER2 (period circadian regulator 2)
- GLUL (glutamate-ammonia ligase)
- AS3MT (arsenite methyltransferase)
- SHOC2 (SHOC2 leucine rich repeat scaffold protein)
- SOAT1 (sterol O-acyltransferase 1)
- TSPYL1 (TSPY like 1)
- ZBTB8B (zinc finger and BTB domain containing 8B)
- GPRC5A (G protein-coupled receptor class C group 5 member A)
- NEK9 (NIMA related kinase 9)
- ZSWIM1 (zinc finger SWIM-type containing 1)
- MICA (MHC class I polypeptide-related sequence A)
- SFT2D2 (SFT2 domain containing 2)
- POPDC1 (popeye domain cAMP effector 1)
- QDPR (quinoid dihydropteridine reductase)
- STEEP1 (STING1 ER exit protein 1)
- OSBPL2 (oxysterol binding protein like 2)
- ERN1 (endoplasmic reticulum to nucleus signaling 1)
- IFNAR2 (interferon alpha and beta receptor subunit 2)
- ALG10B (ALG10 alpha-1,2-glucosyltransferase B)
- PLEKHG2 (pleckstrin homology and RhoGEF domain containing G2)
- NEK4 (NIMA related kinase 4)
- NUP210 (nucleoporin 210)
- SLC10A6 (solute carrier family 10 member 6)
- PTBP2 (polypyrimidine tract binding protein 2)
- TCF23 (transcription factor 23)
- ZNF695 (zinc finger protein 695)
- GNS (glucosamine (N-acetyl)-6-sulfatase)
- ANKRD40 (ankyrin repeat domain 40)
- EIF2S3 (eukaryotic translation initiation factor 2 subunit gamma)
- C3 (complement C3)
- TFDP2 (transcription factor Dp-2)
- MSL2 (MSL complex subunit 2)
- KIAA1328 (KIAA1328)
- SCARF1 (scavenger receptor class F member 1)
- CLCC1 (chloride channel CLIC like 1)
- POLR1E (RNA polymerase I subunit E)
- C5AR2 (complement C5a receptor 2)
- DTD2 (D-aminoacyl-tRNA deacylase 2)

Weak evidence from HITS-CLIP, PMID 23706177 (10):
- CASP8 (caspase 8)
- ZNF638 (zinc finger protein 638)
- EVC (EvC ciliary complex subunit 1)
- ABHD15 (abhydrolase domain containing 15)
- PPP1R15B (protein phosphatase 1 regulatory subunit 15B)
- AGXT2 (alanine--glyoxylate aminotransferase 2)
- SNRPD1 (small nuclear ribonucleoprotein D1 polypeptide)
- PAQR7 (progestin and adipoQ receptor family member 7)
- SLC15A1 (solute carrier family 15 member 1)
- SLC11A2 (solute carrier family 11 member 2)

Weak evidence from HITS-CLIP, PMID 23824327 (115):
- SSR1 (signal sequence receptor subunit 1)
- DCTN6 (dynactin subunit 6)
- SHOX (SHOX homeobox)
- BLOC1S3 (biogenesis of lysosomal organelles complex 1 subunit 3)
- ZNF451 (zinc finger protein 451)
- BROX (BRO1 domain and CAAX motif containing)
- RPP38-DT (RPP38 divergent transcript)
- LY6G5B (lymphocyte antigen 6 family member G5B)
- PDPN (podoplanin)
- TIAL1 (TIA1 cytotoxic granule associated RNA binding protein like 1)
- SMAD9 (SMAD family member 9)
- LIPC (lipase C, hepatic type)
- NDRG3 (NDRG family member 3)
- TBC1D19 (TBC1 domain family member 19)
- KLHL23 (kelch like family member 23)
- PCDHA6 (protocadherin alpha 6)
- SYNJ2BP (synaptojanin 2 binding protein)
- ZNF665 (zinc finger protein 665)
- KLHL26 (kelch like family member 26)
- TRPM7 (transient receptor potential cation channel subfamily M member 7)
- LINC00598 (long independently transcribed non-coding RNA 598)
- MBL2 (mannose binding lectin 2)
- ARSK (arylsulfatase family member K)
- CDK19 (cyclin dependent kinase 19)
- MRPL49 (mitochondrial ribosomal protein L49)
- ZNF623 (zinc finger protein 623)
- ZNF607 (zinc finger protein 607)
- MRPS16 (mitochondrial ribosomal protein S16)
- WHAMM (WASP homolog associated with actin, golgi membranes and microtubules)
- OGFRL1 (opioid growth factor receptor like 1)
- OLFML2A (olfactomedin like 2A)
- MPHOSPH8 (M-phase phosphoprotein 8)
- ZNF783 (zinc finger protein 783)
- ZNF43 (zinc finger protein 43)
- IRGQ (immunity related GTPase Q)
- ZNF681 (zinc finger protein 681)
- NRXN3 (neurexin 3)
- ERCC6L2 (ERCC excision repair 6 like 2)
- RAB3B (RAB3B, member RAS oncogene family)
- MPPE1 (metallophosphoesterase 1)
- ARSA (arylsulfatase A)
- CHORDC1 (cysteine and histidine rich domain containing 1)
- THAP1 (THAP domain containing 1)
- RRM2 (ribonucleotide reductase regulatory subunit M2)
- SLC30A6 (solute carrier family 30 member 6)
- PRRG4 (proline rich and Gla domain 4)
- NUP85 (nucleoporin 85)
- ZNF749 (zinc finger protein 749)
- PPEF2 (protein phosphatase with EF-hand domain 2)
- SMTNL2 (smoothelin like 2)
- PTRH2 (peptidyl-tRNA hydrolase 2)
- RPL28 (ribosomal protein L28)
- PGAM5 (PGAM family member 5, mitochondrial serine/threonine protein phosphatase)
- TRAPPC2 (trafficking protein particle complex subunit 2)
- AGBL5 (AGBL carboxypeptidase 5)
- ZNF766 (zinc finger protein 766)
- IRF2BPL (interferon regulatory factor 2 binding protein like)
- STX7 (syntaxin 7)
- RABAC1 (Rab acceptor 1)
- HUS1 (HUS1 checkpoint clamp component)
- ZNF770 (zinc finger protein 770)
- TNPO3 (transportin 3)
- TLN1 (talin 1)
- ZNF141 (zinc finger protein 141)
- MAK (male germ cell associated kinase)
- MIDEAS (mitotic deacetylase associated SANT domain protein)
- NMUR1 (neuromedin U receptor 1)
- FOSL2 (FOS like 2, AP-1 transcription factor subunit)
- SLC16A4 (solute carrier family 16 member 4)
- PATJ (PATJ crumbs cell polarity complex component)
- AQP6 (aquaporin 6)
- ENAH (ENAH actin regulator)
- CENPN (centromere protein N)
- CLPB (ClpB family mitochondrial disaggregase)
- PLCE1 (phospholipase C epsilon 1)
- NDUFA7 (NADH:ubiquinone oxidoreductase subunit A7)
- FBXW8 (F-box and WD repeat domain containing 8)
- DNAJC10 (DnaJ heat shock protein family (Hsp40) member C10)
- ZNF500 (zinc finger protein 500)
- VEGFB (vascular endothelial growth factor B)
- UTP15 (UTP15 small subunit processome component)
- NR2F6 (nuclear receptor subfamily 2 group F member 6)
- SLC29A4 (solute carrier family 29 member 4)
- CARD6 (caspase recruitment domain family member 6)
- MANSC1 (MANSC domain containing 1)
- ANGPT4 (angiopoietin 4)
- NHLRC2 (NHL repeat containing 2)
- RNF24 (ring finger protein 24)
- LZIC (leucine zipper and CTNNBIP1 domain containing)
- ANP32E (acidic nuclear phosphoprotein 32 family member E)
- CCDC77 (coiled-coil domain containing 77)
- ZC3H8 (zinc finger CCCH-type containing 8)
- ZNF581 (zinc finger protein 581)
- UGGT1 (UDP-glucose glycoprotein glucosyltransferase 1)
- GRSF1 (G-rich RNA sequence binding factor 1)
- ZNF891 (zinc finger protein 891)
- GGCX (gamma-glutamyl carboxylase)
- ZNF583 (zinc finger protein 583)
- ZNF674 (zinc finger protein 674)
- CCDC68 (coiled-coil domain containing 68)
- UBXN2B (UBX domain protein 2B)
- CDKAL1 (CDKAL1 threonylcarbamoyladenosine tRNA methylthiotransferase)
- MUC20 (mucin 20, cell surface associated)
- FUT2 (fucosyltransferase 2 (H blood group))
- CRKL (CRK like proto-oncogene, adaptor protein)
- TMEM59 (transmembrane protein 59)
- SNX27 (sorting nexin 27)
- TRAF1 (TNF receptor associated factor 1)
- BRIX1 (biogenesis of ribosomes BRX1)
- FBXW2 (F-box and WD repeat domain containing 2)
- RPH3AL (rabphilin 3A like (without C2 domains))
- ABHD17B (abhydrolase domain containing 17B, depalmitoylase)
- IPCEF1 (interaction protein for cytohesin exchange factors 1)
- POLR1G (RNA polymerase I subunit G)
- CASP16P (caspase 16, pseudogene)

Weak evidence from HITS-CLIP, PMID 24906430 (1):
NOP14

Weak evidence from HITS-CLIP, PMID 27418678 (17):
IFFO2, SLC25A53, FXN, ZNF708, STX4, ARSD, GABRB1, DARS1, LPP, CASTOR2, PTPN14, MARVELD2, MATN3, TESPA1, NAA20, TVP23C, CERS4

Weak evidence from HITS-CLIP, PMID 28735896 (1):
KCNK5

Weak evidence from PAR-CLIP, PMID 20371350 (6):
CPNE5 G3BP1 PTBP1 SCAMP2 SMC4 SOX11

Weak evidence from PAR-CLIP, PMID 21572407 (20):
AHCYL2 ATXN1 CBY3 EPM2AIP1 GOLIM4 HDGFL2 HEYL HIF1A IGF1R MRE11 MRI1 ORC4 PPM1L RBM38 SENP5 SLC17A5 SLC2A5 TENT4A UBXN2A XIAP

Weak evidence from PAR-CLIP, PMID 22012620 (4):
- CDK18 (cyclin dependent kinase 18)
- GPR26 (G protein-coupled receptor 26)
- RAB15 (RAB15, member RAS oncogene family)
- TGFBR2 (transforming growth factor beta receptor 2)

Weak evidence from PAR-CLIP, PMID 22100165 (7):
ACAP2, B4GALT7, GSPT1, MFSD8, MXI1, SLC35E2A, TMEM132E-DT

Weak evidence from PAR-CLIP, PMID 22291592 (20):
AGO1 ATP1B4 BAZ2A BTRC EBI3 HOXC8 MAST3 MRPL12 PNMA8B RBL1 SHROOM2 SLC2A13 SNX17 TMEM151A TNFAIP2 TRIM39 TRIM73 TRIM74 VTI1B ZNF546

Weak evidence from PAR-CLIP, PMID 23446348 (18):
ABCG8, ARHGAP11A, CDC14B, FAM168A, FERMT2, HACD2, IRAK3, IRAK4, MAP3K7, PEX26, PGPEP1, PRIM1, SLC25A45, STMP1, TMEM145, VPS26C, YIPF4, ZDHHC18

Weak evidence from PAR-CLIP, PMID 23592263 (148):
ABCF1, ADD2, AGAP9, AGO3, ALOX15, ANKRD42, APAF1, ARHGAP1, ARIH2, ARPP19, ASB6, ATP13A4, ATXN7L3, B3GALNT2, B4GALT1, BCAS4, BPTF, BTD, C10orf71, C5orf24, CALML3, CARNMT1, CCDC117, CCDC125, CCNF,
CES2, CFL2, CHAC1, CLCN5, CNOT4, CRTAP, CS, CYP20A1, CYP4A11, CYP4A22, CYP8B1, DDA1, DDX52, DTX2, EFNA1, EGF, FAM131B, FNDC3B, GABRR2, GDE1, GLG1, GTPBP10, GXYLT2, HASPIN, HAVCR1,
HAVCR2, HHIPL1, HRNR, HSD11B1L, HSD3B7, ICMT, IL17RB, IQSEC2, JADE2, KCTD5, KLF2, KLHL18, KLLN, LAX1, LETMD1, LHPP, LIX1L, MLH1, MLXIP, MORN4, MPLKIP, MSANTD2, MTFMT, MTMR10, NCR3LG1,
NF2, NOA1, NPY4R, NUFIP2, PANK2, PCCB, PDE7B, PFAS, PHYHIP, PIM2, PLLP, PLXNA1, PRICKLE4, PRP4K, PRSS45P, PTGES3L, RAB36, RARA, RECK, RESF1, RNF157, RNF20, RNF41, RPS19, SAMD4B,
SDE2, SGPP2, SLC35E3, SLC35F1, SLC35F6, SLC35H1, SLC71A2, SLFN12L, SMARCD1, SNAP23, SNX22, SPPL2A, SSBP2, STARD3, SYT7, TAF13, TASOR, TBC1D25, TBX20, TCEA3, TIPIN, TMED10, TMEM184C, TMEM239, TNRC6B,
TOR1AIP2, TRIB3, TXNDC16, UBE2B, VPS33A, VPS35, WNT7B, ZBTB7A, ZC3H6, ZFP69B, ZMYM1, ZNF317, ZNF527, ZNF557, ZNF585B, ZNF609, ZNF639, ZNF669, ZNF786, ZNF788P, ZNF844, ZNRF3, ZSCAN29

Weak evidence from PAR-CLIP, PMID 24398324 (5):
VANGL1 SERPINH1 SNTN XBP1P1 CAMSAP2

Weak evidence from PAR-CLIP, PMID 26701625 (66):
- ACVRL1 (activin A receptor like type 1)
- ARHGAP35 (Rho GTPase activating protein 35)
- ATXN1L (ataxin 1 like)
- B4GALNT1 (beta-1,4-N-acetyl-galactosaminyltransferase 1)
- BCAP31 (B cell receptor associated protein 31)
- BCL2L2-PABPN1 (BCL2L2-PABPN1 readthrough)
- CALM3 (calmodulin 3)
- CBX2 (chromobox 2)
- CDCP1 (CUB domain containing protein 1)
- CEP170B (centrosomal protein 170B)
- COL1A1 (collagen type I alpha 1 chain)
- DLG5 (discs large MAGUK scaffold protein 5)
- E2F1 (E2F transcription factor 1)
- EIF1AD (eukaryotic translation initiation factor 1A domain containing)
- ESS2 (ess-2 spliceosome associated protein)
- FDFT1 (farnesyl-diphosphate farnesyltransferase 1)
- FOXK1 (forkhead box K1)
- GTF3C1 (general transcription factor IIIC subunit 1)
- H2AC11 (H2A clustered histone 11)
- HGS (hepatocyte growth factor-regulated tyrosine kinase substrate)
- HMGN2 (high mobility group nucleosomal binding domain 2)
- HOOK3 (hook microtubule tethering protein 3)
- HOXC11 (homeobox C11)
- KIAA0513 (KIAA0513)
- LIMK1 (LIM domain kinase 1)
- MAP2K7 (mitogen-activated protein kinase kinase 7)
- MICOS10-NBL1 (MICOS10-NBL1 readthrough)
- MIDN (midnolin)
- MKNK2 (MAPK interacting serine/threonine kinase 2)
- MLLT1 (MLLT1 super elongation complex subunit)
- MYO18A (myosin XVIIIA)
- NACC1 (nucleus accumbens associated 1)
- NBL1 (NBL1, DAN family BMP antagonist)
- NDRG1 (N-myc downstream regulated 1)
- NFIC (nuclear factor I C)
- NONO (non-POU domain containing octamer binding)
- NRGN (neurogranin)
- NUDT8 (nudix hydrolase 8)
- PIGW (phosphatidylinositol glycan anchor biosynthesis class W)
- PLEC (plectin)
- POLR2F (RNA polymerase II, I and III subunit F)
- PPP1R13L (protein phosphatase 1 regulatory subunit 13 like)
- PRAG1 (PEAK1 related, kinase-activating pseudokinase 1)
- PTGES2 (prostaglandin E synthase 2)
- PTMS (parathymosin)
- PTPN9 (protein tyrosine phosphatase non-receptor type 9)
- R3HDM4 (R3H domain containing 4)
- RANGAP1 (Ran GTPase activating protein 1)
- RETREG2 (reticulophagy regulator family member 2)
- S100A16 (S100 calcium binding protein A16)
- SBF1 (SET binding factor 1)
- SELENON (selenoprotein N)
- SEMA4B (semaphorin 4B)
- SLC25A6 (solute carrier family 25 member 6)
- SLC29A1 (solute carrier family 29 member 1 (Augustine blood group))
- SMOX (spermine oxidase)
- SNAPC3 (small nuclear RNA activating complex polypeptide 3)
- SRF (serum response factor)
- SSU72 (SSU72 homolog, RNA polymerase II CTD phosphatase)
- TERF2 (telomeric repeat binding factor 2)
- THY1 (Thy-1 cell surface antigen)
- TIFA (TRAF interacting protein with forkhead associated domain)
- TRMT5 (tRNA methyltransferase 5)
- TSKU (tsukushi, small leucine rich proteoglycan)
- USP22 (ubiquitin specific peptidase 22)
- ZNF496 (zinc finger protein 496)

Weak evidence from PAR-CLIP, PMID 27292025 (102):
- SRSF7 (serine and arginine rich splicing factor 7)
- FDXACB1 (ferredoxin-fold anticodon binding domain containing 1)
- WFDC8 (WAP four-disulfide core domain 8)
- MCM9 (minichromosome maintenance 9 homologous recombination repair factor)
- NDUFB11 (NADH:ubiquinone oxidoreductase subunit B11)
- GINM1 (glycosylated integral membrane protein 1)
- ASPA (aspartoacylase)
- ZSCAN22 (zinc finger and SCAN domain containing 22)
- KRTAP9-6 (keratin associated protein 9-6)
- CARM1 (coactivator associated arginine methyltransferase 1)
- SERTAD1 (SERTA domain containing 1)
- TEDDM1 (transmembrane epididymal protein 1)
- CGNL1 (cingulin like 1)
- PLXNA3 (plexin A3)
- NBPF11 (NBPF member 11)
- ZNF124 (zinc finger protein 124)
- HAUS3 (HAUS augmin like complex subunit 3)
- BRIP1 (BRCA1 interacting DNA helicase 1)
- CHMP1B (charged multivesicular body protein 1B)
- SLC41A2 (solute carrier family 41 member 2)
- GNE (glucosamine (UDP-N-acetyl)-2-epimerase/N-acetylmannosamine kinase)
- ZNF101 (zinc finger protein 101)
- USP1 (ubiquitin specific peptidase 1)
- ARMH3 (armadillo like helical domain containing 3)
- RPL24 (ribosomal protein L24)
- TSPAN14 (tetraspanin 14)
- POU4F1 (POU class 4 homeobox 1)
- NPFFR1 (neuropeptide FF receptor 1)
- QSOX1 (quiescin sulfhydryl oxidase 1)
- PTGR2 (prostaglandin reductase 2)
- NUCB1 (nucleobindin 1)
- ATM (ATM serine/threonine kinase)
- LETM1 (leucine zipper and EF-hand containing transmembrane protein 1)
- LPXN (leupaxin)
- WT1 (WT1 transcription factor)
- IRAK2 (interleukin 1 receptor associated kinase 2)
- BTLA (B and T lymphocyte associated)
- NUDT7 (nudix hydrolase 7)
- DSN1 (DSN1 component of MIS12 kinetochore complex)
- RNF125 (ring finger protein 125)
- SESN1 (sestrin 1)
- POLR1A (RNA polymerase I subunit A)
- KIF3A (kinesin family member 3A)
- RMDN1 (regulator of microtubule dynamics 1)
- PHETA1 (PH domain containing endocytic trafficking adaptor 1)
- SH3RF2 (SH3 domain containing ring finger 2)
- TTL (tubulin tyrosine ligase)
- C21orf58 (chromosome 21 open reading frame 58)
- IHO1 (interactor of HORMAD1 1)
- RAD51 (RAD51 recombinase)
- ZNF440 (zinc finger protein 440)
- STYX (serine/threonine/tyrosine interacting protein)
- SH3BP2 (SH3 domain binding protein 2)
- F2 (coagulation factor II, thrombin)
- FIBCD1 (fibrinogen C domain containing 1)
- BCKDK (branched chain keto acid dehydrogenase kinase)
- PPIL4 (peptidylprolyl isomerase like 4)
- RASSF9 (Ras association domain family member 9)
- USP6NL (USP6 N-terminal like)
- PTK6 (protein tyrosine kinase 6)
- ULBP3 (UL16 binding protein 3)
- DYNC1LI2 (dynein cytoplasmic 1 light intermediate chain 2)
- SMU1 (SMU1 DNA replication regulator and spliceosomal factor)
- CD209 (CD209 molecule)
- FLCN (folliculin)
- TIMELESS (timeless circadian regulator)
- SUSD1 (sushi domain containing 1)
- VCAM1 (vascular cell adhesion molecule 1)
- MISO1 (mitochondrial inner membrane subdomain organizer 1)
- CTDSP2 (CTD small phosphatase 2)
- TMEM170A (transmembrane protein 170A)
- SGSM2 (small G protein signaling modulator 2)
- PRXL2C (peroxiredoxin like 2C)
- HOMEZ (homeobox and leucine zipper encoding)
- ETF1 (eukaryotic translation termination factor 1)
- CRPPA (CDP-L-ribitol pyrophosphorylase A)
- MYOM2 (myomesin 2)
- POFUT2 (protein O-fucosyltransferase 2)
- MMS22L (MMS22 like, DNA repair protein)
- ABCB7 (ATP binding cassette subfamily B member 7)
- SURF4 (surfeit 4)
- RFLNB (refilin B)
- SFMBT2 (Scm like with four mbt domains 2)
- TRMT2B (tRNA methyltransferase 2B)
- TRAPPC2B (trafficking protein particle complex subunit 2B)
- GNL3L (G protein nucleolar 3 like)
- MDK (midkine)
- TGS1 (trimethylguanosine synthase 1)
- SHMT1 (serine hydroxymethyltransferase 1)
- CORO7 (coronin 7)
- TBC1D24 (TBC1 domain family member 24)
- QTRT2 (queuine tRNA-ribosyltransferase accessory subunit 2)
- BLOC1S4 (biogenesis of lysosomal organelles complex 1 subunit 4)
- ZNF805 (zinc finger protein 805)
- UTP11 (UTP11 small subunit processome component)
- SETD9 (SET domain containing 9)
- ZNF747 (zinc finger protein 747)
- GTF3C6 (general transcription factor IIIC subunit 6)
- HSD17B13 (hydroxysteroid 17-beta dehydrogenase 13)
- GNAI3 (G protein subunit alpha i3)
- ZNF490 (zinc finger protein 490)
- TBCCD1 (TBCC domain containing 1)

Weak evidence from TRAP, PMID 24510096 (1):
MYC
